Glutamate decarboxylase 2 (gene GAD2, UniProt Q05329, HMDBP00702, locus 10p11.23); also called 65 kDa glutamic acid decarboxylase, GAD-65, Glutamate decarboxylase 65 kDa isoform

Organism: Homo sapiens
Type: enzyme
EC: 4.1.1.15
Location: Lipid-anchor; Cytoplasm; Golgi apparatus membrane; Peripheral membrane protein; Cytoplasmic vesicle; Cytoplasmic side; cytosol; Cell junction; synapse; presynaptic cell membrane
General function: Involved in carboxy-lyase activity
Specific function: Catalyzes the production of GABA.
Domains: Pyridoxal_deC (PF00282)

Reactions:
reaction R00261 (experimental data)
reaction R00489 (experimental data)
reaction R01682 (experimental data)
reaction R02466 (experimental data)

Pathways:
Alanine, aspartate and glutamate metabolism (map00250); beta-Alanine metabolism (map00410); Butanoate metabolism (map00650); GABAergic synapse (map04727); Taurine and hypotaurine metabolism (map00430); Type I diabetes mellitus (map04940)

Associated metabolites:
Pyridoxal 5'-phosphate; beta-Alanine; gamma-Aminobutyric acid; L-Glutamic acid (PMID 16879709, 17600364, 17317763, 16643338, 17507169); L-Aspartic acid; Taurine; Hypotaurine; 3-Sulfinoalanine; Famotidine; Carbon dioxide; Cysteic acid

Gene Ontology:
Biological process: neurotransmitter biosynthetic process; response to drug; neurotransmitter secretion; glutamate decarboxylation to succinate
Cellular component: cell junction; synaptic vesicle membrane; cytosol; anchored to membrane; plasma membrane; Golgi membrane; axon; perinuclear region of cytoplasm; presynaptic membrane; clathrin-sculpted gamma-aminobutyric acid transport vesicle membrane
Function: catalytic activity; cofactor binding; binding; lyase activity; carbon-carbon lyase activity; carboxy-lyase activity; pyridoxal phosphate binding
Molecular function: glutamate decarboxylase activity; pyridoxal phosphate binding
Process: metabolic process; cellular metabolic process; organic acid metabolic process; oxoacid metabolic process; carboxylic acid metabolic process

References:
PMID 1924293, PMID 1549570, PMID 8088791, PMID 7680313, PMID 8243826, PMID 8999827, PMID 12356867, PMID 10775108, PMID 17384644